Regulated entity: MAP3K3
Type: protein
Organism: Homo sapiens
Identifier: Q99759
Protein name: Mitogen-activated protein kinase kinase kinase 3

Curated causal relations that act on it:
- TRAF7 (E3 ubiquitin-protein ligase TRAF7) up-regulates MAP3K3 by binding.
  Evidence (PMID 15001576; Homo sapiens): Traf7 specifically interacts with and activates mekk3.
- MAP3K3 (Mitogen-activated protein kinase kinase kinase 3) up-regulates MAP3K3 by phosphorylation at Ser526 (MSGTGMRsVTGTPYW).
  Evidence (PMID 16407301; Homo sapiens, HEK-293 cell): Phosphorylation of serine 526 is required for mekk3 activity, and association with 14-3-3 blocks dephosphorylationautophosphorylation of mekk3 at ser526
- WDR62 (WD repeat-containing protein 62) up-regulates the activity of MAP3K3 by relocalization.
  Evidence (PMID 30566428; Mus musculus): In the WT brain, the WDR62 scaffold organizes a protein complex including MEKK3, MKK4/7, and JNK1 to control NPC development during corticogenesis
- PPP2CA (Serine/threonine-protein phosphatase 2A catalytic subunit alpha isoform) down-regulates MAP3K3 by dephosphorylation at Thr516 (GASKRLQtICMSGTG), Ser520 (RLQTICMsGTGMRSV), Ser526 (MSGTGMRsVTGTPYW).
  Evidence (PMID 20448038; Homo sapiens): Overexpression of pp2a catalytic subunit (pp2ac) beta-isoform results in dephosphorylation of mekk3 at thr-516 and ser-520 and termination of mekk3-mediated nf-kappab activation.
  Evidence (PMID 20448038; Homo sapiens): Pp2ac binds to the phosphorylated mekk3 and subsequently dephosphorylate mekk3 at thr-516, ser-520, and ser-526 residues to terminate mekk3-mediated ikkbeta/Nf-kappaB Activation
- SGK1 (Serine/threonine-protein kinase Sgk1) down-regulates the activity of MAP3K3 by phosphorylation at Ser166 (EPRSRHLsVSSQNPG), Ser337 (DPRGRLRsADSENAL).
  Evidence (PMID 12761204; Homo sapiens): Inhibition of mitogen-activated kinase kinase kinase 3 activity through phosphorylation by the serum- and glucocorticoid-induced kinase 1
  Evidence (PMID 12392720; Chlorocebus aethiops, COS-1 cell): It was shown that the recombinant MEKK3 protein and fluorescein-labeled MEKK3 peptides (FITC-(159)epRsRhlSVi(168) and FITC-(330)dpRgRlpSAd(339)) are phosphorylated by SGK1 in vitro. It was also observed that the intrinsic kinase activity of MEKK3 on Ser(189) of MKK3 (equivalent to Ser(207) of MKK6) decreased along with phosphorylation of Ser(166) and Ser(337) in MEKK3 in vitro and in vivo. Therefore, it is suggested that SGK1 inhibits MEKK3-MKK3/6 signal transduction by phosphorylation of MEKK3.
  Evidence (PMID 12761205; Homo sapiens): Inhibition of mitogen-activated kinase kinase kinase 3 activity through phosphorylation by the serum- and glucocorticoid-induced kinase 2